Pathway figure: Plasma-borne growth factors and hormones drive constitutive translation in platelets through activation of MNK via the ERK/p38 signaling pathway
Paper: Platelets, plasma, and proteostasis: a translation tightrope. Irina Portier, et al. Blood Adv. 2024 Mar 26;8(6). PMC10982960, F1
Possible Homo sapiens genes, matched automatically to the figure's text: EIF2AK3, CRK, MAPK14, MAPK1, AIMP2, GRAP2, AHSA1, POLDIP2, MAPK11, MAPK12, MAPK13, EIF4E, EIF4E2, EIF4E3, ATP7A, EIF4G1, EIF4G2, EIF4G3, EIF4A1, EIF4A2, EIF4A3

Caption: Plasma-borne growth factors and hormones drive constitutive translation in platelets through activation of MNK via the ERK/p38 signaling pathway. MNK activates the translation initiation complex, consisting of eukaryotic initiation factors (eIFs) eIF4A, eIF4G, and eIF4E, through phosphorylation of the latter. Plasma-driven constitutive protein synthesis modulates platelet reactivity and contributes to the overall thrombotic potential. Professional illustration by Patrick Lane, ScEYEnce Studios
